Organism: Homo sapiens

Ligands in cell-cell communication lists:
IL36A (Interleukin-36 alpha): listed by CellChatDB v2, CellPhoneDB v5, ICELLNET v2; IL1 signalling; secreted signaling; KEGG: hsa04060; Signaling by Interleukin; ligand-receptor; Cytokine: IL1 family; PMID 20959797, 24332029, 25673295
IL36B (Interleukin-36 beta): listed by CellChatDB v2, CellPhoneDB v5, ICELLNET v2; IL1 signalling; secreted signaling; KEGG: hsa04060; Signaling by Interleukin; ligand-receptor; Cytokine: IL1 family; PMID 20959797, 24332029, 25673295
IL36G (Interleukin-36 gamma): listed by CellChatDB v2, CellPhoneDB v5, ICELLNET v2; IL1 signalling; secreted signaling; KEGG: hsa04060; Signaling by Interleukin; ligand-receptor; Cytokine: IL1 family; PMID 20959797, 24332029, 25673295
IL1F10 (Interleukin-1 family member 10): listed by CellChatDB v2, CellPhoneDB v5; IL1 signalling; secreted signaling; KEGG: hsa04060; Signaling by Interleukin; ligand-receptor
IL36RN (Interleukin-36 receptor antagonist protein): listed by CellPhoneDB v5; Signaling by Interleukin; ligand-receptor

Receptor: IL1RL2+IL1RAP